Candidate Mus musculus genes, from OCR of the figure and alias matching: Rac1, Cdc42, Tirap

Caption: TLRs signaling pathway showed on TLR2 example. To be activated, TRL2 requires dimerization with TLR1 or TLR6. The signaling cascades via TIR domains are mediated by specific adaptor molecules including MyD88, TIRAP, TRIF, and TRAM. Upon ligand binding to TLRs, the adaptor molecule MyD88 is recruited to the TLR complex as a dimer. Binding of MyD88 promotes association with IL- 1, IRAK-4, and IRAK-1. TRAF6 is recruited to IRAK-1 and the IRAK-4/IRAK-1/TRAF6 complex dissociates from the receptor. It interacts with another complex consisting TAK1, TAB1, and TAB2. TAK1 is subsequently activated in the cytoplasm, leading to the activation of IKKs. IKK activation leads to the phosphorylation and degradation of IκB and consequent release of NF-κB. Translocation of NF-κB into the nucleus activates inflammatory chemokines and cytokines. The MyD88-independent pathway induces NF- B and MAPKs with delayed kinetics. It is possible that product of this pathway will have different targets from those activated by MyD88 dependent pathway. For example it can induce dendritic cell maturation instead cytokine production []. This pathway induces a fast and transient activation of the Rho GTPases - Rac1 and Cdc42. Recruitment of active Rac1 and phosphatidylinositol-3 kinase (PI3K) to the TLR2 cytosolic domain allows activation of Akt kinase, activation and translocation of the p65 subunit of NF-κB into the cell nucleus and specific cytokines release.
Paper: Toll Like Receptors Signaling Pathways as a Target for Therapeutic Interventions. Agnieszka Jezierska, et al. Curr Signal Transduct Ther. ;6(3):428-440. PMC5376075, Fig. (2)
Pathway figure: TLRs signaling pathway showed on TLR2 example
